Equation: (2E)-geranyl diphosphate = beta-myrcene + diphosphate
Left side:
- (2E)-geranyl diphosphate [geranyl diphosphate(3−)]: CHEBI:58057; formula C10H17O7P2, charge -3; SMILES CC(C)=CCC/C(C)=C/COP(=O)([O-])OP(=O)([O-])[O-]
Right side:
- beta-myrcene [β-myrcene]: CHEBI:17221; formula C10H16, charge 0; SMILES C=CC(=C)CCC=C(C)C
- diphosphate [diphosphate(3−)]: CHEBI:33019; formula HO7P2, charge -3; SMILES O=P([O-])([O-])OP(=O)([O-])O
Reaction SMILES (left to right): CC(C)=CCC/C(C)=C/COP(=O)([O-])OP(=O)([O-])[O-]>>C=CC(=C)CCC=C(C)C.O=P([O-])([O-])OP(=O)([O-])O
Status: approved, chemically balanced.

Enzymes curated in Swiss-Prot (44 proteins, 22 organisms):
- Antirrhinum majus (Garden snapdragon): 1e20 (Q84NC9; experimental; PMID:12724546); Oc15 (Q84ND0; experimental; PMID:12724546)
- Arabidopsis thaliana (Mouse-ear cress): TPS24 (Q9LRZ6; experimental; PMID:12566586); TPS10 (Q9ZUH4; physiological direction left-to-right; experimental; PMID:10700382)
- Badhamia polycephala (Many-headed slime mold) (Physarum polycephalum): TPS1 (P9WEY7; physiological direction left-to-right; experimental; PMID:31839833)
- Cannabis sativa (Hemp) (Marijuana): TPS8FN (A0A1V0QSF3; physiological direction left-to-right; experimental; PMID:28355238); TPS7FN (A0A1V0QSF6; physiological direction left-to-right; experimental; PMID:28355238); TPS3FN (A0A1V0QSF8; physiological direction left-to-right; experimental; PMID:28355238); TPS5FN (A0A1V0QSG0; physiological direction left-to-right; experimental; PMID:28355238); TPS4FN (A0A1V0QSG6; physiological direction left-to-right; experimental; PMID:28355238); TPS15CT (A0A4Y5QWK5; physiological direction left-to-right; experimental; PMID:31138625); TPS1 (A7IZZ1; physiological direction left-to-right; experimental; PMID:31138625); TPS2 (A7IZZ2; physiological direction left-to-right; experimental)
- Coffea arabica (Arabian coffee): TPS1 (A0A6P6W6H5; physiological direction left-to-right; experimental; PMID:23398891); TPS2 (R4YXW8; physiological direction left-to-right; experimental; PMID:23398891); TPS3 (R4YZC3; physiological direction left-to-right; experimental; PMID:23398891)
- Cyclocybe aegerita (Black poplar mushroom) (Agrocybe aegerita): Agr4 (A0A5Q0QP64; physiological direction left-to-right; experimental; PMID:32233445)
- Dictyostelium discoideum (Social amoeba): TPS9 (Q54YE2; physiological direction left-to-right; experimental; PMID:27790999); TPS3 (Q86II4; physiological direction left-to-right; experimental; PMID:27790999)
- Hedychium coronarium (White butterfly ginger-lily): TPS7 (W6HUT3; physiological direction left-to-right; experimental; PMID:25056927)
- Humulus lupulus (European hop): (B6SCF4; experimental; PMID:18775972)
- Nicotiana alata (Winged tobacco) (Persian tobacco): TER (H6WZF2; physiological direction left-to-right; experimental; PMID:21527560)
- Nicotiana langsdorffii (Langsdorff's tobacco): TER (H2ELN1; physiological direction left-to-right; experimental; PMID:21527560)
- Nicotiana suaveolens (Australian tobacco): CIN (A5Y5L5; physiological direction left-to-right; experimental; PMID:17611797)
- Ocimum basilicum (Sweet basil): MYS (Q5SBP1; experimental; PMID:15516500)
- Pinus contorta (Shore pine) (Lodgepole pine): TPS-(-)camp/(+)Apin1 (R9QMY8; physiological direction left-to-right; experimental; PMID:23679205); TPS-1,8cin (R9QMZ0; physiological direction left-to-right; experimental; PMID:23679205)
- Psilocybe cubensis (Psychedelic mushroom) (Stropharia cubensis): cubC (A0A8H7XP09; physiological direction left-to-right; experimental; PMID:40318115)
- Quercus ilex (Holly oak): (Q93X23; experimental; PMID:11683887)
- Salvia fruticosa (Greek sage): CinS1 (A6XH05; physiological direction left-to-right; experimental; PMID:17557809)
- Salvia pomifera (Apple sage): SabS1 (A6XH06; physiological direction left-to-right; experimental; PMID:17557809)
- Solanum habrochaites (Wild tomato) (Lycopersicon hirsutum): TPS9 (G8H5M7; physiological direction left-to-right; experimental; PMID:21818683); TPS12 (G8H5M8; physiological direction left-to-right; experimental; PMID:21818683); TPS14a (G8H5M9; physiological direction left-to-right; experimental; PMID:21818683); TPS17 (G8H5N0; physiological direction left-to-right; experimental; PMID:21818683); TPS14b (G8H5N1; physiological direction left-to-right; experimental; PMID:21818683)
- Solanum lycopersicum (Tomato) (Lycopersicon esculentum): TPS12 (D5KXD2; physiological direction left-to-right; experimental; PMID:21818683); TPS3 (G1JUH1; experimental; PMID:21813655); TPS17 (G5CV52; physiological direction left-to-right; experimental; PMID:21818683); TPS9 (O64961; physiological direction left-to-right; experimental; PMID:21818683)
- Zea mays (Maize): TPS26 (A0A1D6LTV0; physiological direction left-to-right; experimental; PMID:18218975); TPS11 (Q1EG72; physiological direction left-to-right; experimental; PMID:18524777); TPS6 (Q5GJ60; physiological direction left-to-right; experimental; PMID:18524777)
- Abies grandis (Grand fir) (Pinus grandis): ag2 (O24474)

Literature: PMID:15299125, PMID:23398891, PMID:9268308

Enzyme classification: EC 4.2.3.15, myrcene synthase
Gene Ontology function: GO:0050551 myrcene synthase activity
Cross-references: MetaCyc RXN-5110; KEGG R02009
Rhea entry RHEA:16965.
